Organism: Homo sapiens
Source: ICELLNET v2

Ligand -> receptor pairs (+ joins subunits):
- NRG1 -> ERBB3+ERBB2 (PMID 10214951, 7514177)
- NRG1 -> ERBB4+ERBB2 (PMID 10214951)
- NRG2 -> ERBB4+ERBB2 (PMID 10214951)
- NRG3 -> ERBB4+ERBB2 (PMID 10214951)
- NRG2 -> ERBB3 (PMID 9168115)
- NRG1 -> ERBB3 (PMID 10214951)
- NRG2 -> ERBB4 (PMID 9168115)
- NRG3 -> ERBB4 (PMID 9275162)
- NRG4 -> ERBB4 (PMID 10348342)
- NRG1 -> ERBB4 (PMID 10537356, 10214951)

Ligand-side genes: NRG1 (Pro-neuregulin-1, membrane-bound isoform); NRG2 (Pro-neuregulin-2, membrane-bound isoform); NRG3 (Pro-neuregulin-3, membrane-bound isoform); NRG4 (Pro-neuregulin-4, membrane-bound isoform)
Receptor genes: ERBB2 (Receptor tyrosine-protein kinase erbB-2); ERBB3 (Receptor tyrosine-protein kinase erbB-3); ERBB4 (Receptor tyrosine-protein kinase erbB-4)

Signalling family: Growth factor: Neuregulin